C18-ceramide transport activity of CERT1 (Human)
Organism: Homo sapiens
Type: Gene Ontology causal activity model
Gene products: CERT1, VAPA

Activities in causal order:
1. protein-membrane adaptor activity, enabled by VAPA [direct assay: PMID 34688657]
   occurs in: endoplasmic reticulum-trans-Golgi network membrane contact site [PMID 34688657]
   part of: ER to Golgi ceramide transport [PMID 34688657]
   directly positively regulates (+) step 2 (CERT1 ceramide transfer activity) [direct assay: PMID 34688657]

2. ceramide transfer activity, enabled by CERT1 [direct assay: PMID 15596449]
   N-octadecanoylsphingosine (located in cytoplasmic side of endoplasmic reticulum membrane) => N-octadecanoylsphingosine (located in cytoplasmic side of Golgi membrane (part of Golgi trans cisterna membrane)) [PMID 15596449]
   occurs in: endoplasmic reticulum-trans-Golgi network membrane contact site [PMID 15596449]
   part of: ER to Golgi ceramide transport (part of sphingomyelin biosynthetic process) [PMID 15596449]